F9: pathway-derived functional interactions
Reactome functional interaction network. Organism: Homo sapiens.

F9 is acted on by [catalysis] ASPH, F11, F3, F7, FURIN, GGCX, GP1BA, GP1BB, GP5, GP9.
F9 is acted on by [expression control] AR, CEBPA, HLF.
F9 is functionally linked, without direction, to [catalysis, inhibition] F10.
F9 is functionally linked, without direction, to [same complex, same reaction, shared input] F8.
F9 is functionally linked, without direction, to [same complex, same reaction] PROS1.
F9 is inhibited by (-) [inhibition] APP.